cis-21-cis-37--C52oyl-ACP (cpd16924) in ModelSEED biochemistry

formula C63H119N2O8PRS, charge -1, mass 1095.0

Formed in:
- 6 NADH + 6 NADPH + 12 H+ + 6 Malonyl-acyl-carrierprotein- + cis-21-cis-37--C38oyl-ACP <=> 6 H2O + 6 NAD + 6 NADP + 6 CO2 + 6 ACP + cis-21-cis-37--C52oyl-ACP (rxn13459)
Consumed in:
- 2 S-Adenosyl-L-methionine + cis-21-cis-37--C52oyl-ACP <=> 2 S-Adenosyl-homocysteine + 2 H+ + alpha-meroacyl-1-ACP-2-cyclopropane-rings (rxn13441)
- S-Adenosyl-L-methionine + cis-21-cis-37--C52oyl-ACP <=> S-Adenosyl-homocysteine + H+ + alpha-meroacyl-3-ACP-2-cyclopropane-rings (rxn13442)